EC 6.1.1.12: aspartate-tRNA ligase (BRENDA) (part 4 of 6)
Reaction: ATP + L-aspartate + tRNAAsp = AMP + diphosphate + L-aspartyl-tRNAAsp

Source tissue:
- adipose tissue; Mus musculus, Homo sapiens [Schwenzer 2014]
- anther; Oryza sativa Japonica Group [Liu 2022]
- bladder; Mus musculus, Homo sapiens [Schwenzer 2014]
- brain; Homo sapiens, Mus musculus [Uluc 2008, Schwenzer 2014]
- brain stem; Homo sapiens [Scheper 2007]
- carpel; Oryza sativa Japonica Group [Liu 2022]
- colon; Mus musculus, Homo sapiens [Schwenzer 2014]
- erythroleukemia cell; Mus musculus [Norcum 1989]
- esophagus; Mus musculus, Homo sapiens [Schwenzer 2014]
- fibroblast; Homo sapiens [Scheper 2007]
- heart; Mus musculus, Homo sapiens [Schwenzer 2014]
- HEK-293T cell; Homo sapiens [Messmer 2011]
- kidney; Mus musculus, Homo sapiens [Schwenzer 2014]
- leaf; Oryza sativa Japonica Group [Liu 2022]
- liver; Bos taurus, Rattus norvegicus, Mus musculus, Homo sapiens [Walker 1983, Mirande 1992, Sivaram 1988, Schwenzer 2014]
- lung; Mus musculus, Homo sapiens [Schwenzer 2014]
- lymphoblast; Homo sapiens [Scheper 2007]
- ovary; Mus musculus, Homo sapiens [Schwenzer 2014]
- placenta; Mus musculus, Homo sapiens [Schwenzer 2014]
- prostate gland; Mus musculus, Homo sapiens [Schwenzer 2014]
- root; Oryza sativa Japonica Group [Liu 2022]
- seedling; Oryza sativa Japonica Group [Liu 2022]
- skeletal muscle (highest expression); Mus musculus, Homo sapiens [Schwenzer 2014]
- small intestine; Mus musculus, Homo sapiens [Schwenzer 2014]
- spinal cord; Homo sapiens [Scheper 2007, Uluc 2008]
- spleen; Mus musculus, Homo sapiens [Schwenzer 2014]
- stem; Oryza sativa Japonica Group [Liu 2022]
- testis (high expression); Mus musculus, Homo sapiens [Schwenzer 2014]
- thymus; Mus musculus, Homo sapiens [Schwenzer 2014]
- thyroid gland; Sus scrofa, Mus musculus, Homo sapiens [Vellekamp 1981, Vellekamp 1983, Schwenzer 2014]
- trachea; Mus musculus, Homo sapiens [Schwenzer 2014]
- uterine cervix; Mus musculus, Homo sapiens [Schwenzer 2014]

Post-translational modification:
- the enzyme does not perform autoaspartylation in vivo; Saccharomyces cerevisiae [Ryckelynck 2008]
- lipoprotein (high molecular weight aminoacyl-tRNA synthetase complex contains lipid. Delipidation does not affect the size or activity of the complex, but a variety of functional and structural properties of individual synthetases in the complex are altered: sensitivity to salts plus detergents, temperature inactivation, hydrophobicity, sensitivity to protease digestion); Rattus norvegicus [Sivaram 1988]
- no glycoprotein; Saccharomyces cerevisiae [Ryckelynck 2008]

Variants:
- C-terminal and N-terminal truncated forms. On the C-terminal side, very limited modifications readily affect the enzyme properties. The N-terminal sequence up to amino acid 70 is dispensable for activity, domains beyond amino acid 70 have increasing catalytic importance; Saccharomyces cerevisiae [Eriani 1991]
- a male patient with two mutations heterogenous in the DARS2 gene, shows cerebellar, pyramidal and dorsal column dysfunctions and specific magnetic resonance imaging and characteristic magnetic resonance spectroscopy abnormalities, leukoencephalopathy with brain stem and spinal cord involvement, phenotype, overview; Homo sapiens [Uluc 2008]
- construction of 7 mutants for crystallization; Thermus thermophilus [Charron 2002]
- construction of several N-terminal deletion mutants with altered mRNA binding properties, overview; Saccharomyces cerevisiae [Frugier 2003]
- cooperativity analysis of the G73 and anticodon binding interactions, overview, effect of mutations on cell growth; Saccharomyces cerevisiae [Eriani 1999]
- enzyme deficiency leads to autosomal recessive disease leukoencephalopathy with brain stem and spinal cord involvement and lactate elevation, i.e. LBSL, often manifesting in early childhood, affected individuals develop slowly progressive cerebellar ataxia, spasticity and dorsal column dysfunction, sometimes with a mild cognitive deficit or decline, phenotype, mutational analysis, overview; Homo sapiens [Scheper 2007]
- mutant enzyme with a deletion of 34 amino acids from its N-terminus does not associate within the complex from Chinese hamster ovary cells. A chimeric enzyme made of the amino-terminal moiety of rat liver aspartyl-tRNA synthetase fused to the catalytic domain of yeast lysyl-tRNA synthetase, expressed in Lys-101 cells (a Chinese hamster ovary cell line with a temperature-sensitive lysyl-tRNA synthetase) does not associate within the multisynthetase complex and cannot restore normal growth of mutant cells; Rattus norvegicus [Mirande 1992]
- proteomic analysis of mutant cells in comparison to wild-type cells; Saccharomyces cerevisiae [Ryckelynck 2008]
- the RNA binding motif is mutated, from 70KKKEKKAKK78 to 70QEEREEGQM78; Plasmodium falciparum [Bour 2009]
- transplantation of the L45 loop of Escherichia coli AspRS and two residues flanking the loop inside the Escherichia coli lysyl-tRNALys ligase sequence causes a loss of lysyl-tRNALys ligase capacity to aminoacylate tRNALys. The chimeric enzyme acquires the capacity to charge tRNAAsp with lysine; Escherichia coli [Brevet 2003]
- truncated form that has lost the first 50-64 residues, with full retention of both the activity and the dimeric structure; Saccharomyces cerevisiae [Lorber 1988]
- two deletion mutations in the DARS2 gene cause the autosomal recessive disorder leukoencephalopathy with brainstem and spinal cord involvement and lactate elevation. determination of cerebellar, pyramidal and dorsal column dysfunctions and abnormalities, e.g. in in the superior cerebellar peduncles, the intraparenchymal trajectories of the trigeminal nerves, the pyramidal tracts, and the medial lemniscus, by resonance imaging, MRI, and magnetic resonance spectroscopy, MRS, phenotype, overview; Homo sapiens [Uluc 2008]
- two truncated forms lacking 20 or 36 amino acid residues from their amino-terminal polypeptide extension, expressed in Saccharomyces cerevisiae, are less stable than wild-type enzyme; Rattus norvegicus [Agou 1996]
- wild-type discriminating enzyme is engineered to a non-discriminating mutant by site-directed mutagenesis, a L1 loop exchange; Thermococcus kodakarensis [Charron 2003]
- A471T (mutant enzyme is still able to aminoacylate the native tRNAAsp in vivo at a level sufficient to complement the defective strain CS143); Escherichia coli [Martin 2004]
- Asp-DELTA20 (native recombinant AspRS from rat and the N-terminal truncated derivatives Asp-DELTA20 and AspRS-DELTA36 expressed in yeast. A moderate but significant drop in affinity towards the multisynthetase complex is inferred by the removal of the N-terminal domain. This domain is absolutely required in vivo for association within the multisynthetase structure); Rattus norvegicus [Agou 1997]
- C152F (the mutant shows 14fold reduced activity compared to the wild-type enzyme); Homo sapiens [Scheper 2007]
- C152F (the mutation causes strongly reduced protein levels); Homo sapiens [van Berge 2013]
- D210A (central core binding mutant, increased acylation activity, increased dissociation constant); Saccharomyces cerevisiae [Eriani 1999]
- D29N (mutant enzyme is still able to aminoacylate the native tRNAAsp in vivo at a level sufficient to complement the defective strain CS143); Escherichia coli [Martin 2004]
- D560V (the mutant shows 400fold reduced activity compared to the wild-type enzyme); Homo sapiens [Scheper 2007]
- D560V (the mutation causes strongly reduced protein levels, the mutant shows 6fold decreased specific activity compared to the wild type enzyme); Homo sapiens [van Berge 2013]
- E118K (mutant enzyme is still able to aminoacylate the native tRNAAsp in vivo at a level sufficient to complement the defective strain CS143. 6.5fold increase in aminoacylation rate and 3fold decrease in amino acid activation reaction); Escherichia coli [Martin 2004]
- E188A (anticodon loop binding mutant, slightly reduced acylation activity, increased dissociation constant); Saccharomyces cerevisiae [Eriani 1999]
- E188A/S239A (anticodon-G73 binding mutant, reduced acylation activity, highly increased dissociation constant); Saccharomyces cerevisiae [Eriani 1999]
- E188A/T331A (anticodon-G73 binding mutant, highly reduced acylation activity, highly increased dissociation constant); Saccharomyces cerevisiae [Eriani 1999]
- E202A (central core binding mutant, slightly increased acylation activity, increased dissociation constant); Saccharomyces cerevisiae [Eriani 1999]
- E327A (acceptor arm binding mutant, reduced acylation activity); Saccharomyces cerevisiae [Eriani 1999]
- E93K (mutant enzyme is still able to aminoacylate the native tRNAAsp in vivo at a level sufficient to complement the defective strain CS143); Escherichia coli [Martin 2004]
- F127A (anticodon loop binding mutant, increased acylation activity, increased dissociation constant); Saccharomyces cerevisiae [Eriani 1999]
- F127A/D210A (anticodon binding mutant, reduced acylation activity, highly increased dissociation constant); Saccharomyces cerevisiae [Eriani 1999]
- F127A/E188A (anticodon binding mutant, reduced acylation activity, highly increased dissociation constant); Saccharomyces cerevisiae [Eriani 1999]
- F127A/S239A (anticodon-G73 binding mutant, reduced acylation activity, highly increased dissociation constant); Saccharomyces cerevisiae [Eriani 1999]
- F127A/T331A (anticodon-G73 binding mutant, highly reduced acylation activity, highly increased dissociation constant); Saccharomyces cerevisiae [Eriani 1999]
- F304A (terminal A binding mutant, reduced acylation activity); Saccharomyces cerevisiae [Eriani 1999]
- G90S (mutant enzyme is still able to aminoacylate the native tRNAAsp in vivo at a level sufficient to complement the defective strain CS143); Escherichia coli [Martin 2004]
- G90V (mutant enzyme is still able to aminoacylate the native tRNAAsp in vivo at a level sufficient to complement the defective strain CS143); Escherichia coli [Martin 2004]
- H116G (mutants with substituted His residues, His116Gly mutant with a slightly reduced rate of amino acid activation without affecting the other kinetic parameters, His271Gly mutant with completely destroyed activity, His332Gly mutant with 60% decrease in rate of tRNA aminoacylation and no significant changes in the other parameters, His334Gly mutant with 70% decrease in amino acid activation, complete loss of tRNA aspartylation and slightly increased Km for ATP, His271Ala mutant with 25% decrease in the rate of tRNA charging. His334 seems do be part of the active site, while His271 and His332 play an important structural role); Saccharomyces cerevisiae [Gasparini 1991]
- H334A (acceptor arm binding mutant, highly reduced acylation activity, increased dissociation constant); Saccharomyces cerevisiae [Eriani 1999]
- hDRSDELTA32 (N-terminal 32-residue truncated form, hDRSDELTA32, with lower thermal stability and ATP-diphosphate exchange activity, but higher aminoacylation activity. Fusion protein of glutathione-S-transferase and hDRSDELTA32 with lower thermal stability); Homo sapiens [Escalante 1993]
- K142A (anticodon loop binding mutant, increased acylation activity, increased dissociation constant); Saccharomyces cerevisiae [Eriani 1999]
- K142A/E188A (anticodon binding mutant, reduced acylation activity, highly increased dissociation constant); Saccharomyces cerevisiae [Eriani 1999]
- K155A (central core binding mutant, increased acylation activity, increased dissociation constant); Saccharomyces cerevisiae [Eriani 1999]
- K180A (anticodon loop binding mutant, slightly increased acylation activity, increased dissociation constant); Saccharomyces cerevisiae [Eriani 1999]
- K198L (exchange of the conserved residue leads to a slightly increased binding of Asp, binding of Asn is strongly increased to the level of Asp, no ability to adenylate Asn, molecular dynamic simulation, binding mechansim and free energy); Escherichia coli [Archontis 2001]
- K198L (site-directed mutagenesis, the mutant shows reduced ATP-diphosphate exchange activity compared to the wild-type enzyme); Escherichia coli [Thompson 2008]
- K198L/D233E (slightly increased binding of Asp, binding of ASn is strongly increased to the level of Asp, no ability to adenylate Asn, molecular dynamic simulation, binding mechansim and free energy); Escherichia coli [Archontis 2001]
- K198L/Q199E/D233E (binding of Asp is strongly reduced, no ability to adenylate Asn, molecular dynamic simulation, binding mechansim and free energy); Escherichia coli [Archontis 2001]
- K293A (acceptor arm binding mutant, highly increased acylation activity, increased dissociation constant); Saccharomyces cerevisiae [Eriani 1999]
- K428A (acceptor arm binding mutant, increased acylation activity, increased dissociation constant); Saccharomyces cerevisiae [Eriani 1999]
- K553A (acceptor arm binding mutant, acylation activity similar to wild-type, increased dissociation constant); Saccharomyces cerevisiae [Eriani 1999]
- K85P (discriminating AspRS gains the ability to form Asp-tRNAAsn. Mutation impairs the ability to synthesize Asp-trNAASp in vitr, 8fold increase in KM-value for tRNAAsp); Thermococcus kodakarensis [Feng 2003]
- K85P (the wild-type enzyme shows no activity with tRNAAsn, the mutant is active with tRNAAsn); Thermococcus kodakarensis [Feng 2003]
- L30F (mutant enzyme is still able to aminoacylate the native tRNAAsp in vivo at a level sufficient to complement the defective strain CS143); Escherichia coli [Martin 2004]
- L613F (the mutant shows reduced specific activity compared to the wild type enzyme); Homo sapiens [van Berge 2013]
- L626Q (the mutant shows 43fold decreased specific activity compared to the wild type enzyme); Homo sapiens [van Berge 2013]
- L626V (the mutant shows 210fold reduced activity compared to the wild-type enzyme); Homo sapiens [Scheper 2007]
- N117A (anticodon loop binding mutant, increased acylation activity, increased dissociation constant); Saccharomyces cerevisiae [Eriani 1999]
- N227A (central core binding mutant, slightly increased acylation activity, increased dissociation constant); Saccharomyces cerevisiae [Eriani 1999]
- N328A (acceptor arm binding mutant, reduced acylation activity, increased dissociation constant); Saccharomyces cerevisiae [Eriani 1999]
- N328A/S329A/T331A (G73 binding mutant, highly reduced acylation activity, increased dissociation constant); Saccharomyces cerevisiae [Eriani 1999]
- P273G (Pro273Gly mutant. Catalytic properties of native and Pro273Gly homodimers or heterodimers of AspRS molecules, confirm the participation of Pro273 in subunit association); Saccharomyces cerevisiae [Eriani 1993]
- P555S (thermosensitive mutant, resulting in substitution of Pro 555 by Ser. Pro555Ser lowers the stability of the functional configuration of both the acylation and the amino acid activation sites but has no significant effect on substrate binding); Escherichia coli [Martin 1997]
- Q121A (anticodon loop binding mutant, increased acylation activity, increased dissociation constant); Saccharomyces cerevisiae [Eriani 1999]
- Q138A (anticodon loop binding mutant, slightly increased acylation activity, increased dissociation constant); Saccharomyces cerevisiae [Eriani 1999]
- Q138A/E188A (anticodon binding mutant, reduced acylation activity, highly increased dissociation constant); Saccharomyces cerevisiae [Eriani 1999]
- Q138A/R119A (anticodon binding mutant, reduced acylation activity, highly increased dissociation constant); Saccharomyces cerevisiae [Eriani 1999]
- Q184K (the mutant shows 170fold reduced activity compared to the wild-type enzyme); Homo sapiens [Scheper 2007]
- Q184K (the mutant shows an increase in specific activity compared to the wild type enzyme); Homo sapiens [van Berge 2013]
- Q184K (the mutation causes strongly reduced protein levels); Homo sapiens [van Berge 2013]
- Q199E (site-directed mutagenesis and molecular dynamics simulation of the mutation, reduction in binding free energy in the simulation in agreement with experiment, overview); Escherichia coli [Thompson 2007]
- Q199E (site-directed mutagenesis, the mutant shows reduced ATP-diphosphate exchange activity compared to the wild-type enzyme); Escherichia coli [Thompson 2008]
- Q300A (terminal A binding mutant, reduced acylation activity); Saccharomyces cerevisiae [Eriani 1999]
- R119A (anticodon loop binding mutant, increased acylation activity, increased dissociation constant); Saccharomyces cerevisiae [Eriani 1999]
- R119A/E188A (anticodon binding mutant, highly reduced acylation activity, highly increased dissociation constant); Saccharomyces cerevisiae [Eriani 1999]
- R263Q (the mutant shows 135fold decreased specific activity compared to the wild type enzyme); Homo sapiens [van Berge 2013]
- R263Q (the mutant shows 260fold reduced activity compared to the wild-type enzyme); Homo sapiens [Scheper 2007]
- R383C (mutant enzyme is still able to aminoacylate the native tRNAAsp in vivo at a level sufficient to complement the defective strain CS143); Escherichia coli [Martin 2004]
- R485K (site-directed mutagenesis, the substitution in the catalytic site completely inhibits aspartylation by impairing ATP binding, this mutant still retains the capacity to be modified and shows the same pattern as wild-type AspRS on the two-dimensional gel, thus the modifications are not the result of autoaspartylation); Saccharomyces cerevisiae [Ryckelynck 2008]
- R58G (the mutant shows an increase in specific activity compared to the wild type enzyme); Homo sapiens [van Berge 2013]
- S181A (anticodon loop binding mutant, increased acylation activity, increased dissociation constant); Saccharomyces cerevisiae [Eriani 1999]
- S280A (terminal A binding mutant, reduced acylation activity); Saccharomyces cerevisiae [Eriani 1999]
- S301A (terminal A binding mutant, reduced acylation activity, slightly increased dissociation constant); Saccharomyces cerevisiae [Eriani 1999]
- S329A (acceptor arm binding mutant, increased acylation activity, increased dissociation constant); Saccharomyces cerevisiae [Eriani 1999]
- S423A (acceptor arm binding mutant, reduced acylation activity); Saccharomyces cerevisiae [Eriani 1999]
- S45G (a naturally occuring mutation identified in patients suffering leukoencephalopathy with brain stem and spinal cord involvement and lactate elevation. The mutant enzyme is not processed due to nontranslocation of the protein); Homo sapiens [Messmer 2011]
- T124A (anticodon loop binding mutant, slightly reduced acylation activity, increased dissociation constant); Saccharomyces cerevisiae [Eriani 1999]
- T136S (the mutant shows an increase in specific activity compared to the wild type enzyme); Homo sapiens [van Berge 2013]
- T230A (central core binding mutant, increased acylation activity, increased dissociation constant); Saccharomyces cerevisiae [Eriani 1999]
- T331A (acceptor arm binding mutant, reduced acylation activity, increased dissociation constant); Saccharomyces cerevisiae [Eriani 1999]
- T424A (acceptor arm binding mutant, acylation activity similar to the wild-type, increased dissociation constant); Saccharomyces cerevisiae [Eriani 1999]
- T89I (mutant enzyme is still able to aminoacylate the native tRNAAsp in vivo at a level sufficient to complement the defective strain CS143); Escherichia coli [Martin 2004]
- W26H (discriminating AspRS gains the ability to form Asp-tRNAAsn. Mutation causes a 1.5fold decrease in overall catalytic efficiency for Asp-tRNAASp synthesis); Thermococcus kodakarensis [Feng 2003]
- W26H (the wild-type enzyme shows no activity with tRNAAsn, the mutant is active with tRNAAsn); Thermococcus kodakarensis [Feng 2003]
- W26H/K85P (discriminating AspRS gains the ability to form Asp-tRNAAsn); Thermococcus kodakarensis [Feng 2003]
- W26H/K85P (the wild-type enzyme shows no activity with tRNAAsn, the mutant is active with tRNAAsn); Thermococcus kodakarensis [Feng 2003]

Subunits:
- aspartyl-tRNA synthetase is a component of a multienzyme complex comprising nine aminoacyl-tRNA synthetases; Ovis aries [Mirande 1992]
- domain structure; Escherichia coli [Rees 2000]
- enzyme is part of a high molecular mass aminoacyl-tRNA synthetase complex, which has a coherrent structure, that can be visualized by electron microscopy; Mus musculus [Norcum 1989]
- enzyme is part of a high molecular weight aminoacyl-tRNA synthetase complex, which is resistant to dissociation when subjected to gel filtration; Haloarcula marismortui [Goldgur 1994]
- enzyme occurs in the multienzyme complex of aminoacyl-tRNA synthetases; Mammalia [Escalante 1993, Agou 1996]
- enzymes exist as free soluble enzymes; Bacteria, Saccharomyces cerevisiae [Escalante 1993]
- modular organization; Thermus thermophilus [Becker 2000]
- secondary structure determination, structural switch model, the C-terminus adopts a regular alpha-helix with amphiphilicity, while the N-terminus shows a less-ordered structure with a flexible beta turn; Homo sapiens [Cheong 2003]
- the N-terminal 70 amino acid residues extension protrudes from the anticodon-binding module, it is not essential for acylation activity but contains the RNA-binding motif that promotes non-specific interactions with the tRNAs, it can also interact with the 5'-end of the enzyme's mRNA; Saccharomyces cerevisiae [Frugier 2003]
- x * 48329, amino acid sequence determination; Thermus thermophilus [Becker 2000]
- x * 50000, SDS-PAGE; Thermococcus kodakarensis [Imanaka 1995]
- x * 50000, calculated from sequence; Thermococcus kodakarensis [Imanaka 1995]
- x * 50893, calculated from sequence; Thermococcus kodakarensis [Imanaka 1995]
- x * 65912, crystal structure determination; Escherichia coli [Rees 2000]
- x * 66029, amino acid sequence determination; Thermus thermophilus [Becker 2000]
- x * 66030, calculation from nucleotide sequence; Thermus thermophilus [Poterszman 1993]
- dimer; Thermus thermophilus, Plasmodium falciparum [Charron 2001, Moreno 2005, Bour 2009]
- dimer (2 * 50000, SDS-PAGE); Thermococcus kodakarensis [Fujiwara 1996]
- dimer (2 * 53000, gel electrophoresis under denaturing conditions); Sus scrofa [Vellekamp 1983]
- dimer (2 * 61000, sedimentation equilibrium under denaturing conditions); Escherichia coli [Akesson 1978]
- dimer (2 * 63000, SDS-PAGE); Saccharomyces cerevisiae [Lorber 1983]
- dimer (2 * 64000, PAGE under denaturing conditions); Escherichia coli [Akesson 1978]
- dimer (homodimer); Thermus thermophilus [Charron 2002]
- dimer (modular structure); Saccharomyces cerevisiae [Frugier 2003]
- homodimer; Entamoeba histolytica [Merritt 2010]
- homodimer (x-ray crystallography); Escherichia coli, Homo sapiens [Neuenfeldt 2013, Kim 2013]
- monomer (1 * 106000-114000, SDS-PAGE); Saccharomyces cerevisiae [Gangloff 1973]
- monomer (1 * 12870, calculated from amino acid sequence); Helicobacter pylori [Fuengfuloy 2013]
- More the N-terminal appendix of 70 amino acid residues adopts a helical structure and encompasses the RNA binding motif XSKXXLKKXK; Saccharomyces cerevisiae [Ryckelynck 2003]

References:
[Walker 1983] Walker, E.J.; Treacy, G.B.; Jeffrey, P.D. Molecular weights of mitochondrial and cytoplasmic aminoacyl-tRNA synthetases of beef liver and their complexes (1983), Biochemistry, 22, 1934-1941.
[Martin 1997] Martin, F.; Sharples, G.J.; LLoyd, R.G.; Eiler, S.; Moras, D.; Gangloff, J.; Eriani, G. Characterization of a thermosensitive Escherichia coli aspartyl-tRNA synthetase mutant (1997), J. Bacteriol., 179, 3691-3696.
[Escalante 1993] Escalante, C.; Yang, D.C. Expression of human aspartyl-tRNA synthetase in Escherichia coli. Functional analysis of the N-terminal putative amphiphilic helix (1993), J. Biol. Chem., 268, 6014-6023.
[Mirande 1992] Mirande, M.; Lazard, M.; Martinez, R.; Latreille, M.T. Engineering mammalian aspartyl-tRNA synthetase to probe structural features mediating its association with the multisynthetase complex (1992), Eur. J. Biochem., 203, 459-466.
[Eriani 1991] Eriani, G.; Prevost, G.; Kern, D.; Vincendon, P.; Dirheimer, G.; Gangloff, J. Cytoplasmic aspartyl-tRNA synthetase from Saccharomyces cerevisiae. Study of its functional organisation by deletion analysis (1991), Eur. J. Biochem., 200, 337-343.
[Agou 1996] Agou, F.; Waller, J.P.; Mirande, M. Expression of rat aspartyl-tRNA synthetase in Saccharomyces cerevisiae. Role of the NH2-terminal polypeptide extension on enzyme activity and stability (1996), J. Biol. Chem., 271, 29295-29303.
[Fujiwara 1996] Fujiwara, S.; Lee, S.; Haruki, M.; Kanaya, S.; Takagi, M.; Imanaka, T. Unusual enzyme characteristics of aspartyl-tRNA synthetase from hyperthermophilic archaeon Pyrococcus sp. KOD1 (1996), FEBS Lett., 394, 66-70.
[Poterszman 1993] Poterszman, A.; Plateau, P.; Moras, D.; Blanquet, S.; Mazauric, M.H.; Kreutzer, R.; Kern, D. Sequence, overproduction and crystallization of aspartyl-tRNA synthetase from Thermus thermophilus (1993), FEBS Lett., 325, 183-186.
[Gasparini 1991] Gasparini, S.; Vincendon, P.; Eriani, G.; Gangloff, J.; Boulanger, Y.; Reinbolt, J.; Kern, D. Identification of structurally and functionally important histidine residues in cytoplasmic aspartyl-tRNA synthetase from Saccharomyces cerevisiae (1991), Biochemistry, 30, 4284-4289.
[Agou 1997] Agou, F.; Mirande, M. Aspartyl-tRNA synthetase from rat. In vitro functional analysis of its assembly into multisynthetase complex (1997), Eur. J. Biochem., 243, 259-267.
[Eriani 1993] Eriani, G.; Caravelli.J.; Martin, F.; Dirheimer, G.; Moras, D. Role of dimerization in yeast aspartyl-tRNA synthetase and importance of the class II invariant proline (1993), Proc. Natl. Acad. Sci. USA, 90, 10816-10820.
[Gangloff 1973] Gangloff, J; Dirheimer, G. Studies on aspartyl-tRNA synthetase from baker's yeast. I. Purification and properties of the enzyme (1973), Biochim. Biophys. Acta, 294, 263-272.
[Akesson 1978] Akesson, B.; Lundvik, L. Simultaneous purification and some properties of aspartate:tRNA ligase and seven other amino-acid:tRNA ligases from Escherichia coli (1978), Eur. J. Biochem., 83, 29-36.
[Vellekamp 1981] Vellekamp, G.J.; Kull, F.J. Allotropism in aspartyl-tRNA synthetase from porcine thyroid (1981), Eur. J. Biochem., 118, 261-269.
[Vellekamp 1983] Vellekamp, G.J.; Coyle, C.L.; Kull, F.J. Low molecular weight aspartyl-tRNA synthetase from porcine thyroid. Purification, characterization, and heterogeneity (1983), J. Biol. Chem., 258, 8195-8200.
[Lorber 1983] Lorber, B.; Kern, D.; Dietrich, A.; Gangloff, J.; Ebel, J.P.; Giege, R. Large scale purification and structural properties of yeast aspartyl-tRNA synthetase (1983), Biochem. Biophys. Res. Commun., 117, 259-267.
[Lorber 1988] Lorber, B.; Mejdoub, H.; Reinbolt, J.; Boulanger, Y.; Giege, R. Properties of N-terminal truncated yeast aspartyl synthetase and structural characteristics of the cleaved domain (1988), Eur. J. Biochem., 174, 155-161.
[Goldgur 1994] Goldgur, Y.; Safro, M. Aminoacyl-tRNA synthetases from Haloarcula marismortui: an evidence for a multienzyme complex in a procaryotic system (1994), Biochem. Mol. Biol. Int., 32, 1075-1083.
[Norcum 1989] Norcum, M.T. Isolation and electron microscopic characterization of the high molecular mass aminoacyl-tRNA synthetase complex from murine erythroleukemia cells (1989), J. Biol. Chem., 264, 15043-15051.
[Sivaram 1988] Sivaram, P.; Vellekamp, G.; Deutscher, M.P. A role for lipids in the functional and structural properties of the rat liver aminoacyl-tRNA synthetase complex (1988), J. Biol. Chem., 263, 18891-18896.
[Becker 2000] Becker, H.D.; Roy, H.; Moulinier, L.; Mazauric, M.H.; Keith, G.; Kern, D. Thermus thermophilus contains an eubacterial and an archaebacterial aspartyl-tRNA synthetase (2000), Biochemistry, 39, 3216-3230.
[Charron 2001] Charron, C.; Roy, H.; Lorber, B.; Kern, D.; Giege, R. Crystallization and preliminary X-ray diffraction data of the second and archaebacterial-type aspartyl-tRNA synthetase from Thermus thermophilus (2001), Acta Crystallogr. Sect. D, 57, 1177-1179.
[Charron 2002] Charron, C.; Kern, D.; Giege, R. Crystal contacts engineering of aspartyl-tRNA synthetase from Thermus thermophilus: effects on crystallizability (2002), Acta Crystallogr. Sect. D, 58, 1729-1733.
[Charron 2003] Charron, C.; Roy, H.; Blaise, M.; Giege, R.; Kern, D. Non-discriminating and discriminating aspartyl-tRNA synthetases differ in the anticodon-binding domain (2003), EMBO J., 22, 1632-1643.
[Cheong 2003] Cheong, H.K.; Park, J.Y.; Kim, E.H.; Lee, C.; Kim, S.; Kim, Y.; Choi, B.S.; Cheong, C. Structure of the N-terminal extension of human aspartyl-tRNA synthetase: implications for its biological function (2003), Int. J. Biochem. Cell Biol., 35, 1548-1557.
[Ryckelynck 2003] Ryckelynck, M.; Giege, R.; Frugier, M. Yeast tRNA(Asp) charging accuracy is threatened by the N-terminal extension of aspartyl-tRNA synthetase (2003), J. Biol. Chem., 278, 9683-9690.
[Eriani 1999] Eriani, G.; Gangloff, J. Yeast aspartyl-tRNA synthetase residues interacting with tRNA(Asp) identity bases connectively contribute to tRNA(Asp) binding in the ground and transition-state complex and discriminate against non-cognate tRNAs (1999), J. Mol. Biol., 291, 761-773.
[Rees 2000] Rees, B.; Webster, G.; Delarue, M.; Boeglin, M.; Moras, D. Aspartyl tRNA-synthetase from Escherichia coli: flexibility and adaptability to the substrates (2000), J. Mol. Biol., 299, 1157-1164.
[Archontis 2001] Archontis, G.; Simonson, T.; Karplus, M. Binding free energies and free energy components from molecular dynamics and Poisson-Boltzmann calculations. Application to amino acid recognition by aspartyl-tRNA synthetase (2001), J. Mol. Biol., 306, 307-327.
[Frugier 2003] Frugier, M.; Giege, R. Yeast aspartyl-tRNA synthetase binds specifically its own mRNA (2003), J. Mol. Biol., 331, 375-383.
[Moreno 2005] Moreno, A.; Theobald-Dietrich, A.; Lorber, B.; Sauter, C.; Giege, R. Effects of macromolecular impurities and of crystallization method on the quality of eubacterial aspartyl-tRNA synthetase crystals (2005), Acta Crystallogr. Sect. D, 61, 789-792.
[Brevet 2003] Brevet, A.; Chen, J.; Commans, S.; Lazennec, C.; Blanquet, S.; Plateau, P. Anticodon Recognition in Evolution: Switching tRNA specificity of an aminoacyl-tRNA synthetase by site-directed (2003), J. Biol. Chem., 278, 30927-30935.
[Martin 2004] Martin, F.; Barends, S.; Eriani, G. Single amino acid changes in AspRS reveal alternative routes for expanding its tRNA repertoire in vivo (2004), Nucleic Acids Res., 32, 4081-4089.
[Feng 2003] Feng, L.; Tumbula-Hansen, D.; Toogood, H.; Soll, D. Expanding tRNA recognition of a tRNA synthetase by a single amino acid change (2003), Proc. Natl. Acad. Sci. USA, 100, 5676-5681.
[Thompson 2007] Thompson, D.; Lazennec, C.; Plateau, P.; Simonson, T. Ammonium scanning in an enzyme active site. The chiral specificity of aspartyl-tRNA synthetase (2007), J. Biol. Chem., 282, 30856-30868.
[Scheper 2007] Scheper, G.C.; van der Klok, T.; van Andel, R.J.; van Berkel, C.G.; Sissler, M.; Smet, J.; Muravina, T.I.; Serkov, S.V.; Uziel, G.; Bugiani, M.; Schiffmann, R.; Kraegeloh-Mann, I.; Smeitink, J.A.; Florentz, C.; Van Coster, R.; Pronk, J.C.; van der Knaap, M.S. Mitochondrial aspartyl-tRNA synthetase deficiency causes leukoencephalopathy with brain stem and spinal cord involvement and lactate elevation (2007), Nat. Genet., 39, 534-539.
[Uluc 2008] Uluc, K.; Baskan, O.; Yildirim, K.A.; Ozsahin, S.; Koseoglu, M.; Isak, B.; Scheper, G.C.; Gunal, D.I.; van der Knaap, M.S. Leukoencephalopathy with brain stem and spinal cord involvement and high lactate: a genetically proven case with distinct MRI findings (2008), J. Neurol. Sci., 273, 118-122.
[Thompson 2008] Thompson, D.; Lazennec, C.; Plateau, P.; Simonson, T. Probing electrostatic interactions and ligand binding in aspartyl-tRNA synthetase through site-directed mutagenesis and computer simulations (2008), Proteins, 71, 1450-1460.
[Ryckelynck 2008] Ryckelynck, M.; A Paulus, C.; Frugier, M. Post-translational modifications guard yeast from misaspartylation (2008), Biochemistry, 47, 12476-12482.
[Bour 2009] Bour, T.; Akaddar, A.; Lorber, B.; Blais, S.; Balg, C.; Candolfi, E.; Frugier, M. Plasmodial aspartyl-tRNA synthetases and peculiarities in Plasmodium falciparum (2009), J. Biol. Chem., 284, 18893-18903.
[Merritt 2010] Merritt, E.A.; Arakaki, T.L.; Larson, E.T.; Kelley, A.; Mueller, N.; Napuli, A.J.; Zhang, L.; Deditta, G.; Luft, J.; Verlinde, C.L.; Fan, E.; Zucker, F.; Buckner, F.S.; Van Voorhis, W.C.; Hol, W.G. Crystal structure of the aspartyl-tRNA synthetase from Entamoeba histolytica (2010), Mol. Biochem. Parasitol., 169, 95-100.
[Messmer 2011] Messmer, M.; Florentz, C.; Schwenzer, H.; Scheper, G.C.; van der Knaap, M.S.; Marechal-Drouard, L.; Sissler, M. A human pathology-related mutation prevents import of an aminoacyl-tRNA synthetase into mitochondria (2011), Biochem. J., 433, 441-446.
[Imanaka 1995] Imanaka, T.; Lee, S.; Takagi, M.; Fujiwara, S. Aspartyl-tRNA synthetase of the hyperthermophilic archaeon Pyrococcus sp. KOD1 has a chimerical structure of eukaryotic and bacterial enzymes (1995), Gene, 164, 153-156.
[van Berge 2013] van Berge, L.; Kevenaar, J.; Polder, E.; Gaudry, A.; Florentz, C.; Sissler, M.; van der Knaap, M.S.; Scheper, G.C. Pathogenic mutations causing LBSL affect mitochondrial aspartyl-tRNA synthetase in diverse ways (2013), Biochem. J., 450, 345-350.
[Neuenfeldt 2013] Neuenfeldt, A.; Lorber, B.; Ennifar, E.; Gaudry, A.; Sauter, C.; Sissler, M.; Florentz, C. Thermodynamic properties distinguish human mitochondrial aspartyl-tRNA synthetase from bacterial homolog with same 3D architecture (2013), Nucleic Acids Res., 41, 2698-2708.
[Fuengfuloy 2013] Fuengfuloy, P.; Chuawong, P.; Suebka, S.; Wattana-Amorn, P.; Williams, C.; Crump, M.P.; Songsiriritthigul, C. Overproduction of the N-terminal anticodon-binding domain of the non-discriminating aspartyl-tRNA synthetase from Helicobacter pylori for crystallization and NMR measurements (2013), Protein Expr. Purif., 89, 25-32.
[Kim 2013] Kim, K.R.; Park, S.H.; Kim, H.S.; Rhee, K.H.; Kim, B.G.; Kim, D.G.; Park, M.S.; Kim, H.J.; Kim, S.; Han, B.W. Crystal structure of human cytosolic aspartyl-tRNA synthetase, a component of multi-tRNA synthetase complex (2013), Proteins, 81, 1840-1846.
[Schwenzer 2014] Schwenzer, H.; Scheper, G.; Zorn, N.; Moulinier, L.; Gaudry, A.; Leize, E.; Martin, F.; Florentz, C.; Poch, O.; Sissler, M. Released selective pressure on a structural domain gives new insights on the functional relaxation of mitochondrial aspartyl-tRNA synthetase (2014), Biochimie, 100, 18-26 .
[Liu 2022] Liu, H.; Gong, X.; Deng, H.; Tan, J.; Sun, Y.; Wang, F.; Wu, W.; Zhou, Z.; Xu, R.; He, H.; Lo, C. The rice aspartyl-tRNA synthetase YLC3 regulates amino acid homeostasis and chloroplast development under low temperature (2022), Front. Plant Sci., 13, 847364.